MNXR151157: ABC-type dipeptide transporter

Reaction: H(+) (MNXM1) [side 1] + ADP (MNXM40333) [side 1] + a dipeptide (MNXM729062) [side 1] + phosphate (MNXM9) [side 1] = ATP (MNXM3) [side 1] + a dipeptide (MNXM729062) [side 2] + H2O (WATER) [side 1]
Mass and charge balanced. Transport between compartments.
Compounds:
- H(+) (MNXM1; mnx:PROTON), H, charge 1, SMILES [H+]
- ADP (MNXM40333; chebi:456216), C10H12N5O10P2, charge -3, SMILES NC1=NC=NC2=C1N=CN2[C@@H]1O[C@H](COP(=O)([O-])OP(=O)([O-])[O-])[C@@H](O)[C@H]1O
- a dipeptide (MNXM729062; metacycM:DIPEPTIDES), C4H6N2O3*2, charge 0, SMILES [*]C([NH3+])C(=O)NC([*])C(=O)[O-]
- phosphate (MNXM9; chebi:43474), HO4P, charge -2, SMILES [H]OP(=O)([O-])[O-]
- ATP (MNXM3; chebi:30616), C10H12N5O13P3, charge -4, SMILES NC1=NC=NC2=C1N=CN2[C@@H]1O[C@H](COP(=O)([O-])OP(=O)([O-])OP(=O)([O-])[O-])[C@@H](O)[C@H]1O
- H2O (WATER; mnx:WATER), H2O, charge 0, SMILES [H]O[H]
EC numbers: 7.4.2.9 (ABC-type dipeptide transporter)

The same reaction in each source database:
- MetaCyc ABC-8-RXN: ATP [inside] + a dipeptide [outside] + H2O [inside] => ADP [inside] + phosphate [inside] + a dipeptide [inside] + H+ [inside]
